Cd5 (MGI:MGI:88340)
Organism: Mus musculus
Type: Gene Ontology causal activity model

Annotated activities:
- Cd5 acts causally upstream of or within T cell costimulation [direct assay: PMID 10429671]
- Cd5 acts causally upstream of or within apoptotic signaling pathway [direct assay: PMID 10429671]
- Cd5 has protein binding; input Ptpn6; occurs in T cell [physical interaction: PMID 9064344]
Other statements:
- Cd5 (located in external side of plasma membrane (part of B cell; part of peritoneal cavity)) [direct assay: PMID 7477353]
- Cd5 (located in external side of plasma membrane (part of T cell)) [direct assay: PMID 9208839]
- Cd5 (located in external side of plasma membrane) [direct assay: PMID 14662849]
- Cd5 (located in plasma membrane) [sequence orthology: GO_REF:0000008]